PC_20191219 (GINsim logical model, repository Gennappio/MicroCpy)


Species
- Acidosis: levels 0-1; fixed
- AKT: levels 0-1
- AMP_ATP: levels 0-1
- AMPK: levels 0-1
- Androgen: levels 0-1; fixed
- Apoptosis: levels 0-1
- AR: levels 0-1. (GLI | EP300 | HSPs | NKX3_1 | EZH2 | NCOA3 | PKC | SMAD | Androgen) & !PTEN & !NCOR1 & !NCOR2 & !MDM2  Androgen & (EZH2 | PKC)  & (GLI | EP300 | HSPs | NKX3_1 | NCOA3 | SMAD) & !PTEN & !NCOR1 & !NCOR2 & !MDM2
- ATM: levels 0-1
- ATR: levels 0-1
- AXIN1: levels 0-1
- BAD: levels 0-1
- Bak: levels 0-1
- BAX: levels 0-1
- BCL2: levels 0-1
- Bcl_XL: levels 0-1
- beta_catenin: levels 0-1
- BIRC5: levels 0-1
- BRCA1: levels 0-1. IN: CyclinD: 17334399 Caspase3: 12149654
- BRCA2: levels 0-1
- Carcinogen: levels 0-1; fixed
- Caspase8: levels 0-1
- Caspase9: levels 0-1
- CDH2: levels 0-1
- cFLAR: levels 0-1
- CHK1_2: levels 0-1
- COX4I2: levels 0-1
- CyclinB: levels 0-1
- CyclinD: levels 0-1. (GLI | TCF | JUN | FOS | NF_kB | MYC_MAX) & !p21 & !FOXO & !p15 & !GSK3 (GLI | TCF | JUN | FOS | NF_kB | MYC_MAX) & !FOXO & !GSK3  (GLI | TCF | JUN | FOS | NF_kB | MYC_MAX) & !p21 & !FOXO & !p15 & !GSK3
- CytoC: levels 0-1
- APAF1: levels 0-1
- DAXX: levels 0-1
- DNA_Damage: levels 0-1
- DNA_Repair: levels 0-1
- Dsh: levels 0-1
- E2F1: levels 0-1
- E_cadherin: levels 0-1
- eEF2: levels 0-1
- eEF2K: levels 0-1
- EMT: levels 0-1
- EP300: levels 0-1
- ERG: levels 0-1. (AR & !ERK & !NKX3_1 & TMPRSS2) | (AR & ERK & TMPRSS2)  Si TMRSS2 sols està actiu si està amb fusió am ERG, igual cal alliberar ERK per a tenir Metastasis: (AR & !ERK & !NKX3_1 & TMPRSS2) | (AR & ERK & TMPRSS2) | ERK
- ERK: levels 0-1. in:  SMAD: from Cohen
- ETS1: levels 0-1. Signor: MAPK3 (ERK1/2) and MAPK7 -> ETS1
- ETV1: levels 0-1
- EZH2: levels 0-1. AKT & E2F1 & (ERG | AR_ERG)
- FADD: levels 0-1
- FOS: levels 0-1
- JUN: levels 0-1
- FOXA1: levels 0-1. Genecard: QIAGEN binding sites: FOXO4 -> FOXA1
- FOXO: levels 0-1. PMID: 19951971
- EGF: levels 0-1; fixed
- EGFR: levels 0-1. (Androgen | ERK | EGF) & !FRS2 & !TGFBR & !PKC  (!TGFBR & !FRS2 & !EGFR & !PKC & (ERK | Androgen | EGF)) | (!TGFBR & !FRS2 & (Androgen | EGF))
- FGF: levels 0-1; fixed
- FGFR3: levels 0-1
- FRS2: levels 0-1
- GADD45: levels 0-1
- GLI: levels 0-1
- GLUT1: levels 0-1
- GSH: levels 0-1
- GSK3: levels 0-1
- HIF1: levels 0-1. !PHDs & !VHL & !p53 & !FOXO & (HSPs | mTOR | Hypoxia | MYC_MAX)  !PHDs & !VHL & !p53 & !FOXO & HSPs & mTOR & Hypoxia & MYC_MAX
- HSPs: levels 0-1. out: TGFBT: 18591668 AR: 15861399 APAF1: 10944114  in:  PKC: 2507541 FOXA1: 19486887 BRCA1: 18776923 E2F1: 18840615 AKT: 19593530
- Hypoxia: levels 0-1
- IDH1: levels 0-1. Gene has two gene enhancers sequences: GH02I208264 and GH02I208251 SMAD and FOXA1 are part of the genes that could regulate these sequences
- IKK: levels 0-1
- JNK: levels 0-1
- Lactic_acid: levels 0-1
- LDHA: levels 0-1
- MAP3K1_3: levels 0-1
- MDM2: levels 0-1. (AKT | p53 | ((AKT | p53) & DAXX)) & !p14ARF & !ATR & !ATM  ((AKT | p53) & DAXX) & !p14ARF & !ATR & !ATM
- MED12: levels 0-1. PMID: 17000779
- MEK1_2: levels 0-1
- ZBTB17: levels 0-1. ZBTB17, was Miz_1 (!MYC_MAX & AR) | AR
- mTORC2: levels 0-1
- MXI1: levels 0-1
- MYC: levels 0-1. (GLI | ERK | TCF | JUN | FOS | AR_ERG | ERG | NF_kB | SHH) & (mTORC1 | E2F1 | p38) & !HIF1  (GLI | ERK | TCF | JUN | FOS | AR_ERG | ERG | NF_kB | SHH | E2F1 | p38) & !HIF1
- MYC_MAX: levels 0-1. MAX & MYC & !MXI1 & !RBL1 & !TGFBR & !SMAD MAX & MYC & !MXI1 & !TGFBR & !SMAD
- NCOA3: levels 0-1
- NCOR1: levels 0-1
- NCOR2: levels 0-1
- NF1: levels 0-1
- NF_kB: levels 0-1
- Nutrients_transport: levels 0-1
- p14ARF: levels 0-1
- p15: levels 0-1
- p21: levels 0-1. IN: ERK: Cohen et al
- p38: levels 0-1
- p53: levels 0-1. IN: Snail: Cohen et al
- p70S6kab: levels 0-1
- p90RSK: levels 0-1
- PDK1: levels 0-1
- PHDs: levels 0-1
- PI3K: levels 0-1
- PIP3: levels 0-1. (!p53 & PI3K & !PTEN) | (!p53 & PI3K)  | (PI3K & !PTEN)
- PKC: levels 0-1
- Proliferation: levels 0-1
- PTCH1: levels 0-1
- PTEN: levels 0-1
- RAF: levels 0-1
- RAGS: levels 0-1
- RAS: levels 0-1
- RB1: levels 0-1
- Rheb: levels 0-1
- ROS: levels 0-1
- RTK: levels 0-1
- RUNX2: levels 0-1
- SHH: levels 0-1. in: BMP2: 10.1242/dev.036418, 25605783 ATR: 22266795, 18955550  out:  AKT: 17688959
- Slug: levels 0-1
- SMAD: levels 0-1
- SMO: levels 0-1
- Snail: levels 0-1
- SPOP: levels 0-1; fixed. SPOP, the adaptor protein of Cullin 3 family E3 ligase, specifically interacted with Cdc20, and promoted the poly-ubiquitination and subsequent degradation of Cdc20 in a degron-dependent manner. Importantly, prostate cancer-derived SPOP mutants failed to interact with Cdc20 to promote its degradation. As a result, SPOP-deficient prostate cancer cells with elevated Cdc20 expression became resistant to a pharmacological Cdc20 inhibitor.
- TAK1: levels 0-1
- TCF: levels 0-1
- TERT: levels 0-1
- TGFb: levels 0-1; fixed
- TGFBR: levels 0-1
-  : symbol fused_event; levels 0-1; fixed. Proxy for TMRSS2-ERG fusion gene
- TNFalpha: levels 0-1; fixed
- TSC1_2: levels 0-1
- TWIST1: levels 0-1
- VEGF: levels 0-1
- VHL: levels 0-1
- WNT: levels 0-1
- YWHAZ: levels 0-1
- AR_ERG: levels 0-1
- BMP2: levels 0-1. in:  FGF: 22298955 TGFB: 22298955 GLI: 16880529
- Caspase3: levels 0-1
- NKX3_1: levels 0-1
- mTORC1: levels 0-1
- Oxygen_supply: levels 0-1; fixed
- EGF_out: levels 0-1
- Nutrients: levels 0-1; fixed
- Nutrients_out: levels 0-1

Logical rules
- AKT: level 1 if (HSPs or (PDK1 and PIP3) or PIP3 or (SHH and PIP3)) and not PTCH1; otherwise 0
   inputs: PDK1 (activates), PTCH1 (inhibits), HSPs (activates), SHH (activates), PIP3 (activates)
- AMP_ATP: level 1 if not Nutrients_transport; otherwise 0
   inputs: Nutrients_transport (inhibits)
- AMPK: level 1 if (ATR or HIF1 or AMP_ATP or ATM) and not EGFR and not FGFR3; otherwise 0
   inputs: FGFR3 (inhibits), EGFR (inhibits), AMP_ATP (activates), HIF1 (activates), ATM (activates), ATR (activates)
- Apoptosis: level 1 if Caspase9 or Caspase8 or Caspase3; otherwise 0
   inputs: Caspase3 (activates), Caspase9 (activates), Caspase8 (activates)
- AR: level 1 if Androgen and (EZH2 or GLI or PKC or EP300 or HSPs or NKX3_1 or NCOA3 or SMAD) and not PTEN and not NCOR1 and not NCOR2 and not MDM2; otherwise 0
   inputs: EZH2 (activates), NKX3_1 (activates), GLI (activates), HSPs (activates), Androgen (activates), SMAD (activates), NCOA3 (activates), NCOR2 (inhibits), NCOR1 (inhibits), EP300 (activates), PKC (activates), PTEN (inhibits), MDM2 (inhibits)
- ATM: level 1 if DNA_Damage; otherwise 0
   inputs: DNA_Damage (activates)
- ATR: level 1 if DNA_Damage or p14ARF; otherwise 0
   inputs: DNA_Damage (activates), p14ARF (activates)
- AXIN1: level 1 if GSK3; otherwise 0
   inputs: GSK3 (activates)
- BAD: level 1 if not AKT and not HIF1 and not p90RSK and not RAF and not YWHAZ and (not Caspase3 or Caspase3); otherwise 0
   inputs: Caspase3 (activates), AKT (inhibits), p90RSK (inhibits), RAF (inhibits), YWHAZ (inhibits), HIF1 (inhibits)
- Bak: level 1 if Caspase8; otherwise 0
   inputs: Caspase8 (activates)
- BAX: level 1 if not BCL2 and not HIF1 and not YWHAZ and (JNK or HIF1 or p53) and not ETS1; otherwise 0
   inputs: ETS1 (inhibits), p53 (activates), YWHAZ (inhibits), BCL2 (inhibits), HIF1 (inhibits), JNK (activates)
- BCL2: level 1 if (HSPs or NF_kB or RUNX2) and not BAX and not p53 and not DAXX and not BAD; otherwise 0
   inputs: ETS1 (inhibits), p53 (inhibits), NF_kB (activates), RUNX2 (activates), HSPs (activates), BAD (inhibits), DAXX (inhibits), BAX (inhibits)
- Bcl_XL: level 1 if not BAD and not p53 and AR; otherwise 0
   inputs: p53 (inhibits), AR (activates), BAD (inhibits)
- beta_catenin: level 1 if not GSK3 and not p53 and not AXIN1 and (EZH2 or YWHAZ); otherwise 0
   inputs: EZH2 (activates), p53 (inhibits), YWHAZ (activates), GSK3 (inhibits), AXIN1 (inhibits)
- BIRC5: level 1 if HSPs and not p53; otherwise 0
   inputs: p53 (inhibits), HSPs (activates)
- BRCA1: level 1 if (E2F1 or ATM or ATR or (E2F1 and EP300) or (ATM and EP300) or (ATR and EP300)) and not CyclinD and not Caspase3; otherwise 0
   inputs: Caspase3 (inhibits), E2F1 (activates), CyclinD (inhibits), EP300 (activates), ATM (activates), ATR (activates)
- BRCA2: level 1 if ATM and ATR and EP300; otherwise 0
   inputs: EP300 (activates), ATM (activates), ATR (activates)
- Caspase8: level 1 if not cFLAR and FADD; otherwise 0
   inputs: FADD (activates), cFLAR (inhibits)
- Caspase9: level 1 if (not AKT and CytoC and APAF1 and PTCH1) or (not AKT and BIRC5 and CytoC and APAF1) or (not AKT and BIRC5 and CytoC and APAF1 and PTCH1); otherwise 0
   inputs: AKT (inhibits), CytoC (activates), PTCH1 (activates), APAF1 (activates), BIRC5 (activates)
- CDH2: level 1 if TWIST1; otherwise 0
   inputs: TWIST1 (activates)
- cFLAR: level 1 if (AKT or AR) and not JNK; otherwise 0
   inputs: AKT (activates), AR (activates), JNK (inhibits)
- CHK1_2: level 1 if ATM and ATR and BRCA1; otherwise 0
   inputs: BRCA1 (activates), ATM (activates), ATR (activates)
- COX4I2: level 1 if HIF1; otherwise 0
   inputs: HIF1 (activates)
- CyclinB: level 1 if not p21 and E2F1:1; otherwise 0
   inputs: E2F1 (activates), p21 (inhibits)
- CyclinD: level 1 if (GLI or TCF or NF_kB) and MYC_MAX and not p21 and not FOXO and not p15 and not GSK3; otherwise 0
   inputs: p15 (inhibits), NF_kB (activates), GLI (activates), MYC_MAX (activates), GSK3 (inhibits), FOXO (inhibits), TCF (activates), p21 (inhibits)
- CytoC: level 1 if (Caspase8 or BAX or p53 or Bak) and not Bcl_XL and not BCL2 and not AKT; otherwise 0
   inputs: AKT (inhibits), p53 (activates), Bcl_XL (inhibits), Bak (activates), BCL2 (inhibits), BAX (activates), Caspase8 (activates)
- APAF1: level 1 if (Caspase8 or BAX or p53 or Bak or HSPs) and not Bcl_XL and not BCL2 and not AKT; otherwise 0
   inputs: AKT (inhibits), p53 (activates), Bcl_XL (inhibits), HSPs (inhibits), Bak (activates), BCL2 (inhibits), BAX (activates), Caspase8 (activates)
- DAXX: level 1 if not ATM and not ATR and not SPOP; otherwise 0
   inputs: SPOP (inhibits), ATM (inhibits), ATR (inhibits)
- DNA_Damage: level 1 if (Carcinogen or (Carcinogen and ROS)) and not SPOP; otherwise 0
   inputs: Carcinogen (activates), ROS (activates), SPOP (inhibits), DNA_Repair (inhibits)
- DNA_Repair: level 1 if ATM and ATR and (BRCA1 or BRCA2 or p14ARF); otherwise 0
   inputs: BRCA1 (activates), BRCA2 (activates), p14ARF (activates), ATM (activates), ATR (activates)
- Dsh: level 1 if WNT; otherwise 0
   inputs: WNT (activates)
- E2F1: level 1 if (AR or (AR and (FOXA1 or ATR or ATM))) and not RB1 and not MXI1; otherwise 0
   inputs: FOXA1 (activates), RB1 (inhibits), AR (activates), MXI1 (inhibits), ATM (activates), ATR (activates)
- E_cadherin: level 1 if (beta_catenin or AR_ERG) and not Snail and not ERG and not NF_kB and not Slug; otherwise 0
   inputs: ERG (inhibits), NF_kB (inhibits), beta_catenin (activates), Slug (inhibits), AR_ERG (activates), Snail (inhibits)
- eEF2: level 1 if not eEF2K; otherwise 0
   inputs: eEF2K (inhibits)
- eEF2K: level 1 if p90RSK or p70S6kab; otherwise 0
   inputs: p90RSK (activates), p70S6kab (activates)
- EMT: level 1 if CDH2 and not E_cadherin and not FOXA1; otherwise 0
   inputs: FOXA1 (inhibits), beta_catenin (activates), AR_ERG (activates), E_cadherin (inhibits), CDH2 (activates)
- EP300: level 1 if AKT; otherwise 0
   inputs: AKT (activates)
- ERG: level 1 if ERK; otherwise 0
   inputs: ERK (activates)
- ERK: level 1 if RAF or MEK1_2; otherwise 0
   inputs: RAF (activates), MEK1_2 (activates)
- ETS1: level 1 if not p53 and (RTK or ERK); otherwise 0
   inputs: ERK (activates), p53 (inhibits), RTK (activates)
- ETV1: level 1 if ETS1 or MEK1_2; otherwise 0
   inputs: ETS1 (activates), MEK1_2 (activates)
- EZH2: level 1 if AKT and E2F1 and (ERG or AR_ERG); otherwise 0
   inputs: ERG (activates), AKT (activates), E2F1 (activates), AR_ERG (activates)
- FADD: level 1 if (PTCH1 or TNFalpha) and not SHH and not MAP3K1_3; otherwise 0
   inputs: PTCH1 (activates), TNFalpha (activates), SHH (inhibits), MAP3K1_3 (inhibits)
- FOS: level 1 if ERK or ETS1 or AR; otherwise 0
   inputs: ETS1 (activates), ERK (activates), AR (activates)
- JUN: level 1 if AR or ETS1 or JNK; otherwise 0
   inputs: ETS1 (activates), AR (activates), JNK (activates)
- FOXA1: level 1 if FOXO; otherwise 0
   inputs: FOXO (activates)
- FOXO: level 1 if JNK and not AKT; otherwise 0
   inputs: AKT (inhibits), JNK (activates)
- EGFR: level 1 if (not TGFBR and not FRS2 and not EGFR and not PKC and ERK and (Androgen or EGF)) or (not TGFBR and not FRS2 and (Androgen or EGF)); otherwise 0
   inputs: ERK (activates), Androgen (activates), FRS2 (inhibits), EGFR (inhibits), TGFBR (inhibits), EGF (activates), PKC (inhibits)
- FGFR3: level 1 if (FGF or (FGF and RUNX2)) and not FRS2 and not PKC and not TGFBR; otherwise 0
   inputs: RUNX2 (activates), FRS2 (inhibits), FGF (activates), TGFBR (inhibits), PKC (inhibits)
- FRS2: level 1 if not ERK and EGFR and FGFR3 and not FRS2 and not TGFBR; otherwise 0
   inputs: ERK (inhibits), FGFR3 (activates), FRS2 (inhibits), EGFR (inhibits), TGFBR (inhibits)
- GADD45: level 1 if SMAD or p53; otherwise 0
   inputs: p53 (activates), SMAD (activates)
- GLI: level 1 if (WNT or SMO) and not SPOP; otherwise 0
   inputs: SMO (activates), WNT (activates), SPOP (inhibits)
- GLUT1: level 1 if (HIF1 or MYC_MAX or AKT) and Nutrients_transport; otherwise 0
   inputs: AKT (activates), Nutrients_transport (activates), MYC_MAX (activates), HIF1 (activates)
- GSH: level 1 if MYC_MAX or NF_kB or p21; otherwise 0
   inputs: NF_kB (activates), MYC_MAX (activates), p21 (activates)
- GSK3: level 1 if not AKT and not Dsh and MEK1_2 and not mTORC2 and not p90RSK; otherwise 0
   inputs: AKT (inhibits), p90RSK (inhibits), MEK1_2 (activates), mTORC2 (inhibits), Dsh (inhibits)
- HIF1: level 1 if not PHDs and not VHL and not p53 and not FOXO and (HSPs or mTORC1 or mTORC2 or Hypoxia or MYC_MAX); otherwise 0
   inputs: p53 (inhibits), VHL (inhibits), HSPs (activates), mTORC1 (activates), MYC_MAX (activates), FOXO (inhibits), PHDs (inhibits), mTORC2 (activates), Hypoxia (activates)
- HSPs: level 1 if (PKC or FOXA1 or Carcinogen) and not BRCA1 and not E2F1 and not AKT; otherwise 0
   inputs: FOXA1 (activates), BRCA1 (inhibits), AKT (inhibits), Carcinogen (activates), E2F1 (inhibits), PKC (activates)
- Hypoxia: otherwise 0
   inputs: Oxygen_supply (inhibits)
- IDH1: level 1 if SMAD or FOXA1 or mTORC2 or ((SMAD or mTORC2 or FOXA1) and MEK1_2); otherwise 0
   inputs: FOXA1 (activates), SMAD (activates), MEK1_2 (activates), mTORC2 (activates)
- IKK: level 1 if (mTORC2 or AKT) and (PKC or TAK1 or ETS1) and not PHDs and not p53; otherwise 0
   inputs: ETS1 (activates), AKT (activates), p53 (inhibits), TAK1 (activates), PHDs (inhibits), PKC (activates), mTORC2 (activates)
- JNK: level 1 if (ATM or GADD45 or TAK1 or MAP3K1_3) and not ERK and not p38; otherwise 0
   inputs: GADD45 (activates), ERK (inhibits), p38 (inhibits), TAK1 (activates), MAP3K1_3 (activates), ATM (activates)
- Lactic_acid: level 1 if LDHA; otherwise 0
   inputs: LDHA (activates)
- LDHA: level 1 if HIF1 or MYC_MAX or IDH1; otherwise 0
   inputs: IDH1 (activates), MYC_MAX (activates), HIF1 (activates)
- MAP3K1_3: level 1 if RAS and not (FOS or JUN or JNK or p38); otherwise 0
   inputs: JUN (inhibits), p38 (inhibits), FOS (inhibits), RAS (activates), JNK (inhibits)
- MDM2: level 1 if (AKT or p53) and DAXX and not p14ARF and not ATR and not ATM; otherwise 0
   inputs: AKT (activates), p53 (activates), DAXX (activates), p14ARF (inhibits), ATM (inhibits), ATR (inhibits)
- MED12: level 1 if not GLI; otherwise 0
   inputs: GLI (inhibits)
- MEK1_2: level 1 if MAP3K1_3 or RAF or PDK1; otherwise 0
   inputs: PDK1 (activates), RAF (activates), MAP3K1_3 (activates)
- ZBTB17: level 1 if not MYC_MAX and AR; otherwise 0
   inputs: AR (activates), MYC_MAX (inhibits)
- mTORC2: level 1 if (not AMPK and RAGS and Rheb) or (AKT and not AMPK and Rheb) or (AKT and not AMPK and RAGS) or (AKT and RAGS and Rheb and not AMPK); level 1 if active inputs are exactly {AKT, AMPK, RAGS, Rheb}; otherwise 0
   inputs: Rheb (activates), AMPK (inhibits), AKT (activates), RAGS (activates)
- MXI1: level 1 if HIF1; otherwise 0
   inputs: HIF1 (activates)
- MYC: level 1 if (GLI or ERK or TCF or JUN or FOS or AR_ERG or ERG or NF_kB or SHH) and (mTORC1 or E2F1 or p38) and not HIF1; otherwise 0
   inputs: ERG (activates), ERK (activates), JUN (activates), NF_kB (activates), GLI (activates), E2F1 (activates), p38 (activates), SHH (activates), mTORC1 (activates), FOS (activates), AR_ERG (activates), TCF (activates), HIF1 (inhibits)
- MYC_MAX: level 1 if MYC and not MXI1 and not TGFBR and not SMAD; otherwise 0
   inputs: SMAD (inhibits), TGFBR (inhibits), MXI1 (inhibits), MYC (activates)
- NCOA3: level 1 if not SPOP and p38; otherwise 0
   inputs: p38 (activates), SPOP (inhibits)
- NCOR1: level 1 if not AKT; otherwise 0
   inputs: AKT (inhibits)
- NCOR2: level 1 if not AKT and not FOXO; otherwise 0
   inputs: AKT (inhibits), FOXO (inhibits)
- NF1: level 1 if not PKC; otherwise 0
   inputs: PKC (inhibits)
- NF_kB: level 1 if (E_cadherin or IKK or DNA_Damage) and (NCOA3 or PIP3 or Snail); otherwise 0
   inputs: IKK (activates), NCOA3 (activates), DNA_Damage (activates), E_cadherin (activates), Snail (activates), PIP3 (activates)
- Nutrients_transport: otherwise 0
   inputs: Nutrients (activates)
- p14ARF: level 1 if E2F1 and MYC_MAX and RAS; otherwise 0
   inputs: E2F1 (activates), MYC_MAX (activates), RAS (activates)
- p15: level 1 if ZBTB17; otherwise 0
   inputs: ZBTB17 (activates)
- p21: level 1 if (p53 or SMAD or HIF1 or ZBTB17) and not TERT and not MYC_MAX and not MDM2 and not AKT and not ERK; otherwise 0
   inputs: AKT (inhibits), ERK (inhibits), p53 (activates), ZBTB17 (activates), SMAD (activates), TERT (inhibits), MYC_MAX (inhibits), HIF1 (activates), MDM2 (inhibits)
- p38: level 1 if MAP3K1_3 and not ERK and not GADD45; otherwise 0
   inputs: GADD45 (inhibits), ERK (inhibits), MAP3K1_3 (activates)
- p53: level 1 if (Acidosis or CHK1_2 or p38 or HIF1 or p14ARF) and not BCL2 and not MDM2 and not HSPs; otherwise 0
   inputs: Carcinogen (activates), p38 (activates), HSPs (inhibits), CHK1_2 (activates), BCL2 (inhibits), p14ARF (activates), HIF1 (activates), Acidosis (activates), MDM2 (inhibits)
- p70S6kab: level 1 if mTORC2 or PDK1; otherwise 0
   inputs: PDK1 (activates), mTORC2 (activates)
- p90RSK: level 1 if PDK1 or ERK; otherwise 0
   inputs: ERK (activates), PDK1 (activates)
- PDK1: level 1 if HIF1 or MYC_MAX or PIP3; otherwise 0
   inputs: MYC_MAX (activates), HIF1 (activates), PIP3 (activates)
- PHDs: level 1 if not Hypoxia and ROS; otherwise 0
   inputs: ROS (activates), Hypoxia (inhibits)
- PI3K: level 1 if EGFR or FRS2 or TGFBR; otherwise 0
   inputs: FRS2 (activates), EGFR (activates), TGFBR (activates)
- PIP3: level 1 if (not p53 and PI3K and not PTEN) or (not p53 and PI3K); otherwise 0
   inputs: PI3K (activates), p53 (inhibits), PTEN (inhibits)
- PKC: level 1 if WNT and RTK; otherwise 0
   inputs: RTK (activates), WNT (activates)
- Proliferation: level 1 if CyclinB or CyclinD; otherwise 0
   inputs: CyclinD (activates), CyclinB (activates)
- PTCH1: level 1 if not SHH and GLI; otherwise 0
   inputs: GLI (activates), SHH (inhibits)
- PTEN: level 1 if (not NF_kB and not Snail and FGFR3 and p53) or (not NF_kB and not Snail and p53); otherwise 0
   inputs: p53 (activates), FGFR3 (activates), NF_kB (inhibits), Snail (inhibits)
- RAF: level 1 if (not EZH2 and RAS) or EZH2; otherwise 0
   inputs: EZH2 (activates), RAS (activates)
- RAGS: level 1 if not Hypoxia and Nutrients_transport; otherwise 0
   inputs: Nutrients_transport (activates), Hypoxia (inhibits)
- RAS: level 1 if EGFR or RTK or FRS2; otherwise 0
   inputs: FGFR3 (activates), RTK (activates), FRS2 (activates), EGFR (activates), TGFBR (activates)
- RB1: level 1 if not CyclinB and not CyclinD and CHK1_2 and not p53 and not AMPK; otherwise 0
   inputs: AMPK (inhibits), p53 (inhibits), CyclinD (inhibits), CHK1_2 (activates), CyclinB (inhibits)
- Rheb: level 1 if not TSC1_2; otherwise 0
   inputs: TSC1_2 (inhibits)
- ROS: level 1 if (COX4I2 or Hypoxia) and not GSH; otherwise 0
   inputs: COX4I2 (activates), GSH (inhibits), Hypoxia (activates)
- RTK: level 1 if EGFR or FGFR3; otherwise 0
   inputs: FGFR3 (activates), EGFR (activates)
- RUNX2: level 1 if ((ETS1 and Slug) or ETS1 or SMAD or p38) and not FOXO; otherwise 0
   inputs: ETS1 (activates), p38 (activates), SMAD (activates), Slug (activates), FOXO (inhibits)
- SHH: level 1 if not BMP2 and not ATR; level 1 if active inputs are exactly {BMP2}; otherwise 0
   inputs: BMP2 (inhibits), ATR (inhibits)
- Slug: level 1 if (TCF or NF_kB) and not DAXX and not p53 and not MDM2; otherwise 0
   inputs: p53 (inhibits), NF_kB (activates), DAXX (inhibits), TCF (activates), MDM2 (inhibits)
- SMAD: level 1 if (TNFalpha or TGFBR) and not AR; otherwise 0
   inputs: AR (inhibits), TNFalpha (activates), TGFBR (activates)
- SMO: level 1 if not PTCH1 and SHH; otherwise 0
   inputs: PTCH1 (inhibits), SHH (activates)
- Snail: level 1 if (GLI or NF_kB or SMAD) and not GSK3 and not beta_catenin; otherwise 0
   inputs: NF_kB (activates), GLI (activates), beta_catenin (activates), SMAD (activates), GSK3 (inhibits)
- TAK1: level 1 if TGFBR or TNFalpha; otherwise 0
   inputs: TNFalpha (activates), TGFBR (activates)
- TCF: level 1 if (beta_catenin or AR_ERG or ERG) and not TAK1; otherwise 0
   inputs: ERG (activates), beta_catenin (activates), AR_ERG (activates), TAK1 (inhibits)
- TERT: level 1 if not eEF2 and (GLI or AKT or HIF1 or MYC_MAX or NF1 or NF_kB) and not ZBTB17 and not p53 and not SMAD; otherwise 0
   inputs: AKT (activates), p53 (inhibits), ZBTB17 (inhibits), NF_kB (activates), GLI (activates), SMAD (inhibits), eEF2 (inhibits), MYC_MAX (activates), NF1 (activates), HIF1 (activates)
- TGFBR: level 1 if (TGFb or (HIF1 and TGFb)) and not MED12; otherwise 0
   inputs: MED12 (inhibits), TGFb (activates), HIF1 (activates)
- TSC1_2: level 1 if (AMPK or p53 or HIF1) and not AKT and not ERK and not RAF and not p90RSK; level 1 if active inputs are exactly {}; level 1 if active inputs are exactly {p53, RAF}; level 1 if active inputs are exactly {p53, p90RSK}; level 1 if active inputs are exactly {HIF1, RAF}; level 1 if active inputs are exactly {HIF1, p90RSK}; level 1 if active inputs are exactly {HIF1, p53, RAF}; level 1 if active inputs are exactly {HIF1, p53, p90RSK}; level 1 if active inputs are exactly {HIF1, p53, p90RSK, RAF}; level 1 if active inputs are exactly {ERK, p53}; level 1 if active inputs are exactly {ERK, HIF1}; level 1 if active inputs are exactly {ERK, HIF1, p53}; level 1 if active inputs are exactly {ERK, HIF1, p53, RAF}; level 1 if active inputs are exactly {ERK, HIF1, p53, p90RSK}; level 1 if active inputs are exactly {AMPK, RAF}; level 1 if active inputs are exactly {AMPK, p90RSK}; level 1 if active inputs are exactly {AMPK, p53, RAF}; level 1 if active inputs are exactly {AMPK, p53, p90RSK}; level 1 if active inputs are exactly {AMPK, p53, p90RSK, RAF}; level 1 if active inputs are exactly {AMPK, HIF1, RAF}; level 1 if active inputs are exactly {AMPK, HIF1, p90RSK}; level 1 if active inputs are exactly {AMPK, HIF1, p90RSK, RAF}; level 1 if active inputs are exactly {AMPK, HIF1, p53, RAF}; level 1 if active inputs are exactly {AMPK, HIF1, p53, p90RSK}; level 1 if active inputs are exactly {AMPK, HIF1, p53, p90RSK, RAF}; level 1 if active inputs are exactly {AMPK, ERK}; level 1 if active inputs are exactly {AMPK, ERK, p53}; level 1 if active inputs are exactly {AMPK, ERK, p53, RAF}; level 1 if active inputs are exactly {AMPK, ERK, p53, p90RSK}; level 1 if active inputs are exactly {AMPK, ERK, HIF1}; level 1 if active inputs are exactly {AMPK, ERK, HIF1, RAF}; level 1 if active inputs are exactly {AMPK, ERK, HIF1, p90RSK}; level 1 if active inputs are exactly {AMPK, ERK, HIF1, p53}; level 1 if active inputs are exactly {AMPK, ERK, HIF1, p53, RAF}; level 1 if active inputs are exactly {AMPK, ERK, HIF1, p53, p90RSK}; level 1 if active inputs are exactly {AMPK, ERK, HIF1, p53, p90RSK, RAF}; level 1 if active inputs are exactly {AKT, p53}; level 1 if active inputs are exactly {AKT, HIF1}; level 1 if active inputs are exactly {AKT, HIF1, p53}; level 1 if active inputs are exactly {AKT, HIF1, p53, RAF}; level 1 if active inputs are exactly {AKT, HIF1, p53, p90RSK}; level 1 if active inputs are exactly {AKT, ERK, HIF1, p53}; level 1 if active inputs are exactly {AKT, AMPK}; level 1 if active inputs are exactly {AKT, AMPK, p53}; level 1 if active inputs are exactly {AKT, AMPK, p53, RAF}; level 1 if active inputs are exactly {AKT, AMPK, p53, p90RSK}; level 1 if active inputs are exactly {AKT, AMPK, HIF1}; level 1 if active inputs are exactly {AKT, AMPK, HIF1, RAF}; level 1 if active inputs are exactly {AKT, AMPK, HIF1, p90RSK}; level 1 if active inputs are exactly {AKT, AMPK, HIF1, p53}; level 1 if active inputs are exactly {AKT, AMPK, HIF1, p53, RAF}; level 1 if active inputs are exactly {AKT, AMPK, HIF1, p53, p90RSK}; level 1 if active inputs are exactly {AKT, AMPK, HIF1, p53, p90RSK, RAF}; level 1 if active inputs are exactly {AKT, AMPK, ERK, p53}; level 1 if active inputs are exactly {AKT, AMPK, ERK, HIF1}; level 1 if active inputs are exactly {AKT, AMPK, ERK, HIF1, p53}; level 1 if active inputs are exactly {AKT, AMPK, ERK, HIF1, p53, RAF}; level 1 if active inputs are exactly {AKT, AMPK, ERK, HIF1, p53, p90RSK}; otherwise 0
   inputs: AMPK (activates), AKT (inhibits), ERK (inhibits), p53 (activates), p90RSK (inhibits), RAF (inhibits), HIF1 (activates)
- TWIST1: level 1 if Snail or beta_catenin; otherwise 0
   inputs: beta_catenin (activates), Snail (activates)
- VEGF: level 1 if HIF1 and MYC_MAX; otherwise 0
   inputs: MYC_MAX (activates), HIF1 (activates)
- VHL: level 1 if not Hypoxia and not ROS; otherwise 0
   inputs: ROS (inhibits), Hypoxia (inhibits)
- WNT: level 1 if (((ERG or AR_ERG) and GLI) or ERG or AR_ERG) and not p53; otherwise 0
   inputs: ERG (activates), p53 (inhibits), GLI (activates), AR_ERG (activates)
- YWHAZ: level 1 if AR; otherwise 0
   inputs: AR (activates)
- AR_ERG: level 1 if (AR and fused_event) or (AR and fused_event and not NKX3_1); otherwise 0
   inputs: NKX3_1 (inhibits), AR (activates),   (activates)
- BMP2: level 1 if GLI and (TGFBR or FGFR3); otherwise 0
   inputs: FGFR3 (activates), GLI (activates), TGFBR (activates)
- Caspase3: level 1 if Caspase9 or Caspase8; otherwise 0
   inputs: Caspase9 (activates), Caspase8 (activates)
- NKX3_1: level 1 if PKC and AR and not ERG and not AR_ERG; otherwise 0
   inputs: ERG (inhibits), AR (activates), AR_ERG (inhibits), PKC (activates)
- mTORC1: level 1 if (AKT or (AKT and Rheb)) and not AMPK and not TSC1_2; otherwise 0
   inputs: Rheb (activates), AMPK (inhibits), AKT (activates), TSC1_2 (inhibits)
- EGF_out: otherwise 0
   inputs: HIF1 (activates)
- Nutrients_out: otherwise 0
   inputs: GLUT1 (inhibits), Nutrients (activates)